Sar1b: innate immunity interactions
Curated in InnateDB. Organism: Mus musculus.

- Eed interacts with Sar1b (physical association). coimmunoprecipitation, stem cell, embryo, PMID 24457600; affinity chromatography technology, PMID 24457600